Regulon: NrdR regulon
Organism: Kytococcus sedentarius DSM 20547
Source: RegPrecise 3
Regulator type: Transcription factor
Regulation mode: repressor
Size: 4 genes in 2 operons
Method: comparative genomics reconstruction; positions are relative to the first gene's start codon
Biological process: Deoxyribonucleotide biosynthesis
Effector: Deoxyribonucleotides
Regulator family: NrdR
Regulator locus tag: Ksed_17180
Regulog: NrdR - Micrococcineae

Regulated operons:
Operon nrdR-nrdJ
  Site: TCTCTACATCTAGTGG at -72 (score 4.7)
  nrdR (Ksed_17180): Ribonucleotide reductase transcriptional regulator NrdR
  nrdJ (Ksed_17170): Ribonucleotide reductase of class II (coenzyme B12-dependent) (EC 1.17.4.1)
Operon nrdA-nrdB
  Sites: CCACAACATGTGGTGC at -498 (score 5.1); TCACCGTATATGGTGC at -466 (score 3.5)
  nrdA (Ksed_21940): Ribonucleotide reductase of class Ia (aerobic), alpha subunit (EC 1.17.4.1)
  nrdB (Ksed_21930): Ribonucleotide reductase of class Ia (aerobic), beta subunit (EC 1.17.4.1)
